Pathway figure: Flavonoids as Antidiabetic and Anti-Inflammatory Agents: A Review on Structural Activity Relationship-Based Studies and Meta-Analysis
Paper: Flavonoids as Antidiabetic and Anti-Inflammatory Agents: A Review on Structural Activity Relationship-Based Studies and Meta-Analysis. Nur Farisya Shamsudin, et al. Int J Mol Sci. 2022 Oct;23(20):12605. PMC9604264, F8

Caption: Synthesis pathway of new flavone derivatives and their chemical structures [].
